SEED subsystem: Alginate metabolism

A scenario is the conversion of a defined substrate into a defined product. Each reaction list is pooled over the scenarios named above it and their alternative paths, so a single conversion may use only some of its reactions.

Scenario: Fructose6P to GDP mannuronate
  D-mannose-6-phosphate <=> D-Mannose1-phosphate (EC 5.4.2.8)
  GDP + H+ + D-Mannose1-phosphate <=> Phosphate + GDP-mannose (EC 2.7.7.22)
  H2O + 2 NAD + GDP-mannose <=> 2 NADH + 3 H+ + GDP-D-mannuronate (EC 1.1.1.132)
  D-mannose-6-phosphate <=> beta-D-Fructose 6-phosphate (EC 5.3.1.8)